2,6-Dichlorohydroquinone (cpd04372) in ModelSEED biochemistry

formula C6H4Cl2O2, charge 0, mass 177.0; SMILES Oc1cc(Cl)c(O)c(Cl)c1; InChIKey QQAHQUBHRBQWBL-UHFFFAOYSA-N

Synonyms: 2,6-DiCH; 2,6-dichloro-4-hydroxyphenolate; 2,6-dichloro-p-hydroquinone; DiCH

KEGG C07097; MetaCyc 26-DICHLORO-P-HYDROQUINONE; ChEBI 141024

Formed in:
- 2 GSH + 2,3,6-Trichlorohydroquinone <=> Cl- + Oxidized glutathione + 2,6-Dichlorohydroquinone (rxn03703, EC 1.21.4.a, 1.8.99.-)
- NADH + O2 + 2 H+ + 2,6-Dichlorophenol => H2O + NAD + 2,6-Dichlorohydroquinone (rxn03748, EC 1.14.13.-)
- 2 NADH + O2 + 2 H+ + 2,4,6-Trichlorophenol => H2O + 2 NAD + Cl- + 2,6-Dichlorohydroquinone (rxn03749, EC 1.14.13.-)
- O2 + 2 H+ + FADH2 + 2,4,6-Trichlorophenol => H2O + FAD + Cl- + 2,6-Dichlorohydroquinone (rxn20840)
- O2 + 2 FADH2 + 2,4,6-Trichlorophenol => H2O + 2 FAD + Cl- + 2,6-Dichlorohydroquinone (rxn48105)
- FADH2 + 2,6-dichlorobenzoquinone => FAD + 2,6-Dichlorohydroquinone (rxn60245)
Consumed in:
- H2O + O2 + 2,6-Dichlorohydroquinone => 3 H+ + Cl- + 2-Chloromaleylacetate (rxn03708, EC 1.13.11.-)
- H2O + 2,6-Dichlorohydroquinone <=> H+ + Cl- + 6-Chlorohydroxyquinol (rxn03745)
- O2 + H+ + FADH2 + 2,6-Dichlorohydroquinone => H2O + FAD + Cl- + 6-Chlorohydroxyquinol (rxn20841)
- H+ + 2,6-Dichlorohydroquinone => GSH + 2,6-dichloro-3-(glutathion-S-yl)-hydroquinone (rxn42547)
- O2 + 2 FADH2 + 2,6-Dichlorohydroquinone => H2O + 2 FAD + H+ + Cl- + 6-Chlorohydroxyquinol (rxn43095)
- O2 + FADH2 + 2,6-Dichlorohydroquinone => H2O + FAD + 2 H+ + Cl- + 2-chloro-6-hydroxy-1,4-benzoquinone (rxn55463)